Pathway figure: Reduced insulin/IGF-1 signaling restores germ cell immortality to Caenorhabditis elegans Piwi mutants
Paper: Reduced insulin/IGF-1 signaling restores germ cell immortality to Caenorhabditis elegans Piwi mutants. Matt Simon, et al. Cell Rep. ;7(3):762-773. PMC4049074, F6
Automatic matches of the figure's words to Caenorhabditis elegans gene names (unchecked): daf-2, prg-1, daf-18, daf-16, rde-2, rde-3

Caption: (A) Wild-type PRG-1 maintains transgenerational fertility by silencing repetitive RNA expression, and functions separately to initiate silencing of foreign transgenes and most transposons. (B) Deficiency for prg-1 results in transgenerational desilencing of repetitive loci and sterility. Transposon and transgene silencing is maintained by Mutator proteins. (C) Increased DAF-16 signaling via daf-2 mutation suppresses progressive sterility and desilencing of repetitive loci when prg-1 is mutant. Mutations are indicated by a red X. Light color tints indicate pathway dysfunction for prg-1 mutants or low levels of DAF-16 activity in response to wild-type DAF-2 signaling.
